Curated chemical-gene interactions, Comparative Toxicogenomics Database
Organism: Mus musculus

The compound affects the localization of protein:
- App (PMID 18949129)

Interactions in context:
- the compound affects the reaction [APP protein affects the abundance of Calcium] (PMID 18949129)

Compound: 3-nitrophenol (MeSH C049017)
